A lipid-related gene of Caenorhabditis elegans (LIPID MAPS Proteome Database).

EC Number: 2.4.-.-
KEGG pathways: Metabolic pathways; N-Glycan biosynthesis
Reactome pathways: Biosynthesis of the N-glycan precursor (dolichol lipid-linked oligosaccharide, LLO) and transfer to a nascent protein
GO function: transferase activity, transferring glycosyl groups (IEA)
GO component: endoplasmic reticulum (IEA); integral component of membrane (IEA)
Domains: GPI mannosyltransferase

Name of this entry: algn-9, Protein C14A4.3 (Caenorhabditis elegans).